MNXR164540: protein geranylgeranyltransferase type II

Reaction: 2 diphosphate + a geranylgeranylated protein that ends with a CCXX sequence = 2 (2E,6E,10E)-geranylgeranyl diphosphate + a protein that ends with an CCXX sequence
Mass and charge balanced.
EC numbers: 2.5.1.60 (protein geranylgeranyltransferase type II)

The same reaction in each source database:
- MetaCyc RXN-19997: 2 geranylgeranyl diphosphate + a protein that ends with an CCXX sequence => a geranylgeranylated protein that ends with a CCXX sequence + 2 diphosphate
